EC 2.3.1.98: chlorogenate--glucarate O-hydroxycinnamoyltransferase

Reaction catalysed:
- chlorogenate + D-glucarate = 2-O-caffeoylglucarate + L-quinate
Comments:
- Galactarate can act as acceptor, more slowly.
- Involved with EC 2.3.1.99 in the formation of caffeoylglucarate in tomato.
Class: Transferases (EC 2.-.-.-) > Acyltransferases (EC 2.3.-.-) > Transferring groups other than amino-acyl groups (EC 2.3.1.-)
Rhea reactions: chlorogenate + D-glucarate = 2-O-caffeoylglucarate + L-quinate (RHEA:23204)
